Data on one enzyme class from the literature (BRENDA)

Natural substrates and products:
- FadD22 displays a 4-hydroxybenzoyl-AMP ligase activity. No substrate: laurate; Mycobacterium tuberculosis, Mycobacterium tuberculosis H37Rv [Simeone 2010]
- 4-hydroxybenzoyl-adenylate + holo-[4-hydroxyphenylalkanoate synthase] -> AMP + 4-hydroxybenzoyl-[4-hydroxyphenylalkanoate synthase]; Mycobacterium tuberculosis, Mycobacterium tuberculosis H37Rv [Simeone 2010]
- ATP + 4-hydroxybenzoate + holo-[4-hydroxyphenylalkanoate synthase] -> AMP + diphosphate + 4-hydroxybenzoyl-[4-hydroxyphenylalkanoate synthase]; Mycobacterium tuberculosis, Mycobacterium tuberculosis H37Rv [Simeone 2010]
- ATP + 4-hydroxybenzoate -> 4-hydroxybenzoyl-adenylate + diphosphate; Mycobacterium tuberculosis, Mycobacterium tuberculosis H37Rv [Simeone 2010]

Function:
- physiological function (deletion of FadD22 leads to selective loss of phenolic glycolipids); Mycobacterium marinum [Vergnolle 2015]
- physiological function (disruption of FadD22 abolishes the production of its species-specific phenolic glycolipid); Mycobacterium tuberculosis [Simeone 2010]
- physiological function (synthesis of phenolic glycolipids is regulated in vivo by cAMP-dependent acylation of FadD22. FadD22 is a substrate for lysine acylation by cAMP-dependent acyltransferase KATbcg); Mycolicibacterium smegmatis [Samanta 2017]

Cloning:
- expression in Escherichia coli; Mycobacterium tuberculosis [Simeone 2010]

Enzyme: EC 6.2.1.50: 4-hydroxybenzoate adenylyltransferase FadD22.
MetaCyc pathways: phenolphthiocerol biosynthesis
Protein:
- Mycolicibacterium smegmatis [Samanta 2017]
- fadD22 (B2HIL6); Mycobacterium marinum, Mycobacterium marinum ATCC BAA-535 [Vergnolle 2015]
- fadD22 (P9WQ61); Mycobacterium tuberculosis, Mycobacterium tuberculosis H37Rv [Simeone 2010]
Names used:
- fadD22; Mycobacterium tuberculosis, Mycobacterium marinum, Mycolicibacterium smegmatis [Simeone 2010, Vergnolle 2015, Samanta 2017]
- p-hydroxybenzoic acid-AMP ligase; Mycobacterium tuberculosis [Simeone 2010]

References:
[Simeone 2010] Simeone, R; Léger, M.; Constant, P.; Malaga, W.; Marrakchi, H.; Daffé, M.; Guilhot, C.; Chalut, C. Delineation of the roles of FadD22, FadD26 and FadD29 in the biosynthesis of phthiocerol dimycocerosates and related compounds in Mycobacterium tuberculosis (2010), FEBS J., 277, 2715-2725 .
[Vergnolle 2015] Vergnolle, O.; Chavadi, S.S.; Edupuganti, U.R.; Mohandas, P.; Chan, C.; Zeng, J.; Kopylov, M.; Angelo, N.G.; Warren, J.D.; Soll, C.E.; Quadri, L.E. Biosynthesis of cell envelope-associated phenolic glycolipids in Mycobacterium marinum (2015), J. Bacteriol., 197, 1040-1050 .
[Samanta 2017] Samanta, S.; Singh, A.; Biswas, P.; Bhatt, A.; Visweswariah, S.S. Mycobacterial phenolic glycolipid synthesis is regulated by cAMP-dependent lysine acylation of FadD22 (2017), Microbiology, 163, 373-382 .